Reaction catalysed:
- beta-D-fructose 6-phosphate + GDP-alpha-D-mannose = beta-D-fructofuranosyl alpha-D-mannopyranoside 6(F)-phosphate + GDP + H(+)
Rhea reactions: beta-D-fructose 6-phosphate + GDP-alpha-D-mannose = beta-D-fructofuranosyl alpha-D-mannopyranoside 6(F)-phosphate + GDP + H(+) (RHEA:26039)
Cofactors recorded on its proteins: Mg(2+) (1), Mn(2+) (1)
Pathways recorded on its proteins:
- Carbohydrate metabolism; mannosylfructose biosynthesis; beta-D-fructofuranosyl alpha-D-mannopyranoside from D-fructose 6-phosphate and GDP-alpha-D-mannose (1)

Swiss-Prot proteins (1 in 1 organisms):
- Agrobacterium fabrum (strain C58 / ATCC 33970) (Agrobacterium tumefaciens (strain C58)): mfpsA (A7TZT2)

This is EC 2.4.1.246, mannosylfructose-phosphate synthase.
Other names: mannosylfructose-6-phosphate synthase; MFPS
Class: Transferases (EC 2.-.-.-) > Glycosyltransferases (EC 2.4.-.-) > Hexosyltransferases (EC 2.4.1.-)
Comments:
- GDP-mannose can be replaced by ADP-mannose but with a concomitant decrease in activity.
- The product of this reaction is dephosphorylated by EC 3.1.3.79 to form the non-reducing disaccharide mannosylfructose, which is the major endogenous osmolyte produced by several alpha-proteobacteria in response to osmotic stress.
- The F in the product name is used to indicate that the fructose residue of sucrose carries the substituent.
